L-methionine biosynthesis via de novo pathway in Baumannia cicadellinicola subsp. Homalodisca coagulata

Class: Amino-acid biosynthesis

Sub-pathway: L-methionine from L-homocysteine (MetE route)
Step 1 of 1: 5-methyltetrahydropteroyltriglutamate--homocysteine methyltransferase, gene metE (BCI_0017), UniProt Q1LU68, EC 2.1.1.14
  5-methyltetrahydropteroyltri-L-glutamate + L-homocysteine = tetrahydropteroyltri-L-glutamate + L-methionine [RHEA:21196]
  Cofactors: Zn(2+)
  Function: Catalyzes the transfer of a methyl group from 5-methyltetrahydrofolate to homocysteine resulting in methionine formation.
  Evidence for the pathway: by sequence model
